A KEGG ortholog group

## Functional classification
  KEGG Orthology (KO) > Not Included in Pathway or Brite > Unclassified: metabolism > Enzymes with EC numbers
  Enzymes > 1. Oxidoreductases > 1.1  Acting on the CH-OH group of donors > 1.1.3  With oxygen as acceptor > 1.1.3.50  this ortholog

Name of this ortholog: C-glycoside oxidase
KEGG ortholog K26081
Symbol: carA
EC: 1.1.3.50

## Cross-references
  COG: COG2303

## References
  Kumano T et al. FAD-dependent C-glycoside-metabolizing enzymes in microorganisms: Screening, characterization, and crystal structure analysis. Proc Natl Acad Sci U S A 118:e2106580118 (2021) doi:10.1073/pnas.2106580118
